A drug

## Properties
* Formula: C20H21F3N4O
* Exact mass: 390.1667
* Mol weight: 390.40

## Efficacy
* Antidepressant, Serotonin 5-HT1A receptor agonist, Serotonin 5-HT2 receptor antagonist

## Targets
* HTR1A
* HTR2

## Pathways of the targets
* Calcium signaling pathway (hsa04020)
* Neuroactive ligand-receptor interaction (hsa04080)
* Serotonergic synapse (hsa04726)

## Metabolism
* Enzyme: CYP3A4; CYP2C19

## Class
* Neuropsychiatric agent
* DG01483  5-HT1A-receptor agonist
* Metabolizing enzyme substrate
* DG01639  CYP2C19 substrate
* DG01633  CYP3A/CYP3A4 substrate
* DG02913  CYP3A4 substrate

The drug described above: Flibanserin (USAN/INN)
KEGG drug D02577
Also called: Addyi (TN)

## Classification
* Anatomical Therapeutic Chemical (ATC) classification > G GENITO URINARY SYSTEM AND SEX HORMONES > G02 OTHER GYNECOLOGICALS > G02C OTHER GYNECOLOGICALS > G02CX Other gynecologicals > G02CX02 Flibanserin
* USP drug classification > Sexual Disorder Agents > Sexual Disorder Agents (Female) > Flibanserin
* Drug groups > Neuropsychiatric agent > DG01483  5-HT1A-receptor agonist
* Drug groups > Metabolizing enzyme substrate > DG01639  CYP2C19 substrate
* Drug groups > Metabolizing enzyme substrate > DG01633  CYP3A/CYP3A4 substrate > DG02913  CYP3A4 substrate
* Target-based classification of drugs > G Protein-coupled receptors > Rhodopsin family > Serotonin > HTR1A
* Target-based classification of drugs > G Protein-coupled receptors > Rhodopsin family > Serotonin > HTR2
* New drug approvals in the USA [br08319.html] > New molecular entities and new therapeutic biological products
* New drug approvals in the USA, Europe and Japan [br08328.html] > Approval dates by FDA, EMA and PMDA
* Drug metabolizing enzymes and transporters [br08309.html] > Drug metabolizing enzymes
* Pharmacogenomic biomarkers [br08341.html] > Polymorphisms and mutations affecting drug response

## Comment
* Treatment of female sexual dysfunction
* ATC code: G02CX02
* Product: D02577<US>

## Cross-references
* CAS: 167933-07-5
* PubChem: 17396748
* ChEBI: 90865
* LigandBox: D02577
